Altered metabolites of the steroid hormone biosynthesis pathway in plasma samples from newborns suffering from HIE at birth and 24, 48, and 72 h after the administration of the first dose of medication/placebo
Metabolic Phenotypes of Hypoxic-Ischemic Encephalopathy with Normal vs. Pathologic Magnetic Resonance Imaging Outcomes. José David Piñeiro-Ramos, et al. Metabolites. 2020 Mar;10(3):109. PMC7143850, F5

Altered metabolites of the steroid hormone biosynthesis pathway in plasma samples from newborns suffering from HIE at birth and 24, 48, and 72 h after the administration of the first dose of medication/placebo. Note: * altered only at 24, 48, and 72 h; ** altered only at 48 and 72 h; *** altered only at 48 h; **** altered only at 72 h.
